MNXR197361: Tetrahydroxypteridine lyase (isomerizing)

Reaction: Tetrahydroxypteridine (MNXM1369701) = xanthine-8-carboxylate (MNXM4880)
Mass and charge balanced.
EC numbers: 5.5.1.3 (tetrahydroxypteridine cycloisomerase)

The same reaction in each source database:
- ModelSEED rxn02902 (Tetrahydroxypteridine lyase (isomerizing); R04154; tetrahydroxypteridine cycloisomerase; tetrahydroxypteridine lyase (isomerizing)): Tetrahydroxypteridine = H+ + Xanthine-8-carboxylate
